small nucleolar RNA SNOR136
KEGG ortholog K28292
Symbol: SNOR136

[Functional classification]
- KEGG Orthology (KO) > Brite Hierarchies > Protein families: genetic information processing > Ribosome biogenesis
- KEGG Orthology (KO) > Brite Hierarchies > RNA family > Non-coding RNAs
- Ribosome biogenesis > Related small nucleolar RNAs > Box H/ACA snoRNAs > SnoRNAs act as guides for pseudouridynation
- Non-coding RNAs > Small nucleolar RNA

[Genes in model organisms]
- Arabidopsis thaliana (thale cress): AT3G07725

[References]
- Chen HM and Wu SH. Mining small RNA sequencing data: a new approach to identify small nucleolar RNAs in Arabidopsis. Nucleic Acids Res 37:e69 (2009) PMID:19357091
